One subsystem of iECs_1301, a genome-scale metabolic model of Escherichia coli O157:H7 str. Sakai: 4 reactions and 2 genes.

1. E. coli biomass objective function (iJO1366) - WT - with 53.95 GAM estimate
   0.000223 10-Formyltetrahydrofolate [cytosol] + 0.000223 2-Demethylmenaquinol 8 [cytosol] + 2.5e-05 [2Fe-2S] iron-sulfur cluster [cytosol] + 0.000248 [4Fe-4S] iron-sulfur cluster [cytosol] + 0.000223 5-Methyltetrahydrofolate [cytosol] + 0.000279 Acetyl-CoA [cytosol] + 0.000223 Adenosylcobalamin [cytosol] + 0.499149 L-Alanine [cytosol] + 0.000223 S-Adenosyl-L-methionine [cytosol] + 0.28742 L-Arginine [cytosol] + 0.234232 L-Asparagine [cytosol] + 0.234232 L-Aspartate [cytosol] + 54.12 ATP [cytosol] + 0.000116 Bis-molybdopterin guanine dinucleotide [cytosol] + 2e-06 Biotin [cytosol] + 0.004952 Calcium [cytosol] + 0.000223 Chorismate [cytosol] + 0.004952 Chloride [cytosol] + 0.002944 Cardiolipin (tetrahexadecanoyl, n-C16:0) [periplasm] + 0.00229 Cardiolipin (tetrahexadec-9-enoyl, n-C16:1) [periplasm] + 0.00118 Cardiolipin (tetraoctadec-11-enoyl, n-C18:1) [periplasm] + 0.000168 CoA [cytosol] + 2.4e-05 Co2+ [cytosol] + 0.008151 Core oligosaccharide lipid A [extracellular space] + 0.129799 CTP [cytosol] + 0.000674 Copper [cytosol] + 0.088988 L-Cysteine [cytosol] + 0.024805 DATP [cytosol] + 0.025612 DCTP [cytosol] + 0.025612 DGTP [cytosol] + 0.024805 DTTP [cytosol] + 0.000223 Enterochelin [cytosol] + 0.000223 FAD [cytosol] + 0.006388 Fe2+ [cytosol] + 0.007428 Iron (Fe3+) [cytosol] + 0.255712 L-Glutamine [cytosol] + 0.255712 L-Glutamate [cytosol] + 0.595297 Glycine [cytosol] + 0.154187 Glycogen [cytosol] + 0.000223 Reduced glutathione [cytosol] + 0.209121 GTP [cytosol] + 48.7529 H2O [cytosol] + 0.000223 Heme O [cytosol] + 0.092056 L-Histidine [cytosol] + 0.282306 L-Isoleucine [cytosol] + 0.18569 Potassium [cytosol] + 0.437778 L-Leucine [cytosol] + 3e-06 Lipoate (protein bound) [cytosol] + 0.333448 L-Lysine [cytosol] + 3.1e-05 Malonyl CoA [cytosol] + 0.149336 L-Methionine [cytosol] + 0.008253 Magnesium [cytosol] + 0.000223 5,10-Methylenetetrahydrofolate [cytosol] + 0.000658 Manganese [cytosol] + 7e-06 Molybdate [cytosol] + 7e-06 Molybdopterin cytosine dinucleotide [cytosol] + 7e-06 Molybdopterin guanine dinucleotide [cytosol] + 0.000223 Menaquinol 8 [cytosol] + 0.001345 Two linked disacharide tripeptide murein units (uncrosslinked, middle of chain) [periplasm] + 0.000605 Two disacharide linked murein units, tripeptide crosslinked tetrapeptide (A2pm->D-ala) (middle of chain) [periplasm] + 0.005381 Two linked disacharide tetrapeptide murein units (uncrosslinked, middle of chain) [periplasm] + 0.005448 Two disacharide linked murein units, tetrapeptide corsslinked tetrapeptide (A2pm->D-ala) (middle of chain) [periplasm] + 0.000673 Three disacharide linked murein units (tetrapeptide crosslinked tetrapeptide (A2pm->D-ala) & tetrapeptide corsslinked tetrapeptide (A2pm->D-ala)) (middle of chain) [periplasm] + 0.001787 NAD+ [cytosol] + 4.5e-05 NADH [cytosol] + 0.000112 NADP+ [cytosol] + 0.000335 NADPH [cytosol] + 0.012379 Ammonium [cytosol] + 0.000307 Nickel [cytosol] + 0.012366 Phosphatidylethanolamine (dihexadecanoyl, n-C16:0) [cytosol] + 0.031798 Phosphatidylethanolamine (dihexadecanoyl, n-C16:0) [periplasm] + 0.009618 Phosphatidylethanolamine (dihexadec-9enoyl, n-C16:1) [cytosol] + 0.024732 Phosphatidylethanolamine (dihexadec-9enoyl, n-C16:1) [periplasm] + 0.004957 Phosphatidylethanolamine (dioctadec-11-enoyl, n-C18:1) [cytosol] + 0.012747 Phosphatidylethanolamine (dioctadec-11-enoyl, n-C18:1) [periplasm] + 0.005707 Phosphatidylglycerol (dihexadecanoyl, n-C16:0) [cytosol] + 0.004892 Phosphatidylglycerol (dihexadecanoyl, n-C16:0) [periplasm] + 0.004439 Phosphatidylglycerol (dihexadec-9-enoyl, n-C16:1) [cytosol] + 0.003805 Phosphatidylglycerol (dihexadec-9-enoyl, n-C16:1) [periplasm] + 0.002288 Phosphatidylglycerol (dioctadec-11-enoyl, n-C18:1) [cytosol] + 0.001961 Phosphatidylglycerol (dioctadec-11-enoyl, n-C18:1) [periplasm] + 0.180021 L-Phenylalanine [cytosol] + 0.000223 Protoheme [cytosol] + 0.214798 L-Proline [cytosol] + 0.03327 Putrescine [cytosol] + 0.000223 Pyridoxal 5'-phosphate [cytosol] + 0.000223 Ubiquinol-8 [cytosol] + 0.000223 Riboflavin [cytosol] + 0.209684 L-Serine [cytosol] + 0.000223 Siroheme [cytosol] + 0.004126 Sulfate [cytosol] + 0.006744 Spermidine [cytosol] + 9.8e-05 Succinyl-CoA [cytosol] + 0.000223 5,6,7,8-Tetrahydrofolate [cytosol] + 0.000223 Thiamine diphosphate [cytosol] + 0.246506 L-Threonine [cytosol] + 0.055234 L-Tryptophan [cytosol] + 0.133993 L-Tyrosine [cytosol] + 5.5e-05 Undecaprenyl diphosphate [cytosol] + 0.140101 UTP [cytosol] + 0.411184 L-Valine [cytosol] + 0.000324 Zinc [cytosol] -> 53.95 ADP [cytosol] + 53.95 H+ [cytosol] + 53.9459 Phosphate [cytosol] + 0.749831 Diphosphate [cytosol]

2. E. coli biomass objective function (iJO1366) - core - with 53.95 GAM estimate
   0.000223 10-Formyltetrahydrofolate [cytosol] + 2.6e-05 [2Fe-2S] iron-sulfur cluster [cytosol] + 0.000223 2-Octaprenyl-6-hydroxyphenol [cytosol] + 0.00026 [4Fe-4S] iron-sulfur cluster [cytosol] + 0.513689 L-Alanine [cytosol] + 0.000223 S-Adenosyl-L-methionine [cytosol] + 0.295792 L-Arginine [cytosol] + 0.241055 L-Asparagine [cytosol] + 0.241055 L-Aspartate [cytosol] + 54.1248 ATP [cytosol] + 0.000122 Bis-molybdopterin guanine dinucleotide [cytosol] + 2e-06 Biotin [cytosol] + 0.005205 Calcium [cytosol] + 0.005205 Chloride [cytosol] + 0.000576 CoA [cytosol] + 2.5e-05 Co2+ [cytosol] + 0.133508 CTP [cytosol] + 0.000709 Copper [cytosol] + 0.09158 L-Cysteine [cytosol] + 0.026166 DATP [cytosol] + 0.027017 DCTP [cytosol] + 0.027017 DGTP [cytosol] + 0.026166 DTTP [cytosol] + 0.000223 FAD [cytosol] + 0.006715 Fe2+ [cytosol] + 0.007808 Iron (Fe3+) [cytosol] + 0.26316 L-Glutamine [cytosol] + 0.26316 L-Glutamate [cytosol] + 0.612638 Glycine [cytosol] + 0.215096 GTP [cytosol] + 48.6015 H2O [cytosol] + 0.094738 L-Histidine [cytosol] + 0.290529 L-Isoleucine [cytosol] + 0.195193 Potassium [cytosol] + 0.019456 KDO(2)-lipid IV(A) [extracellular space] + 0.450531 L-Leucine [cytosol] + 0.343161 L-Lysine [cytosol] + 0.153686 L-Methionine [cytosol] + 0.008675 Magnesium [cytosol] + 0.000223 5,10-Methylenetetrahydrofolate [cytosol] + 0.000691 Manganese [cytosol] + 7e-06 Molybdate [cytosol] + 0.013894 Two disacharide linked murein units, pentapeptide crosslinked tetrapeptide (A2pm->D-ala) (middle of chain) [periplasm] + 0.001831 NAD+ [cytosol] + 0.000447 NADP+ [cytosol] + 0.013013 Ammonium [cytosol] + 0.000323 Nickel [cytosol] + 0.017868 Phosphatidylethanolamine (dihexadecanoyl, n-C16:0) [cytosol] + 0.045946 Phosphatidylethanolamine (dihexadecanoyl, n-C16:0) [periplasm] + 0.054154 Phosphatidylethanolamine (dihexadec-9enoyl, n-C16:1) [cytosol] + 0.02106 Phosphatidylethanolamine (dihexadec-9enoyl, n-C16:1) [periplasm] + 0.185265 L-Phenylalanine [cytosol] + 0.000223 Protoheme [cytosol] + 0.221055 L-Proline [cytosol] + 0.000223 Pyridoxal 5'-phosphate [cytosol] + 0.000223 Riboflavin [cytosol] + 0.215792 L-Serine [cytosol] + 0.000223 Siroheme [cytosol] + 0.004338 Sulfate [cytosol] + 0.000223 5,6,7,8-Tetrahydrofolate [cytosol] + 0.000223 Thiamine diphosphate [cytosol] + 0.253687 L-Threonine [cytosol] + 0.056843 L-Tryptophan [cytosol] + 0.137896 L-Tyrosine [cytosol] + 5.5e-05 Undecaprenyl diphosphate [cytosol] + 0.144104 UTP [cytosol] + 0.423162 L-Valine [cytosol] + 0.000341 Zinc [cytosol] -> 53.95 ADP [cytosol] + 53.95 H+ [cytosol] + 53.9457 Phosphate [cytosol] + 0.773903 Diphosphate [cytosol]

3. ATP maintenance requirement, EC 3.6.1.5, 3.6.3.34, 3.6.3.20, 3.6.3.53, 3.6.3.8, 3.6.3.32, 3.6.4.12, 3.6.3.48, 3.6.3.40, 3.6.3.9, 3.6.3.23, 3.6.3.22, 3.6.3.54, 3.6.3.1, 3.6.1.8, 3.6.3.29, 3.6.3.17, 3.6.3.50, 3.6.3.39, 3.6.3.19, 3.6.3.4, 3.6.3.35, 3.6.3.16, 3.6.4.4, 3.6.3.37, 3.6.4.8, 3.6.3.31, 3.6.3.6, 3.6.4.5, 3.6.3.52, 3.6.3.2, 3.6.3.14, 3.6.3.51, 3.6.3.25, 3.6.3.38, 3.6.3.33, 3.6.3.43, 3.6.4.10, 3.6.4.13, 3.6.3.3, 3.6.3.10, 3.6.3.24, 3.6.3.44, 3.6.3.15, 3.6.3.5, 3.6.1.3, 3.6.1.15, 3.6.4.2, 3.6.4.3, 3.6.3.42, 3.6.3.11, 3.6.3.28, 3.6.3.30, 3.6.4.1, 3.6.4.11, 3.6.3.47, 3.6.4.6, 3.6.3.36, 3.6.3.21, 3.6.3.12, 3.6.3.18, 3.6.3.26, 3.6.3.27, 3.6.3.7, 3.6.4.9, 3.6.4.7, 3.6.3.46, 3.6.3.41, 3.6.3.49
   ATP + H2O -> ADP + H+ + Phosphate  (cytosol)

4. Nucleoside-triphosphatase (ATP), EC 3.6.1.5, 3.6.3.34, 3.6.3.20, 3.6.3.53, 3.6.3.8, 3.6.3.32, 3.6.4.12, 3.6.3.48, 3.6.3.40, 3.6.3.9, 3.6.3.23, 3.6.3.22, 3.6.3.54, 3.6.3.1, 3.6.1.8, 3.6.3.29, 3.6.3.17, 3.6.3.50, 3.6.3.39, 3.6.3.19, 3.6.3.4, 3.6.3.35, 3.6.3.16, 3.6.4.4, 3.6.3.37, 3.6.4.8, 3.6.3.31, 3.6.3.6, 3.6.4.5, 3.6.3.52, 3.6.3.2, 3.6.3.14, 3.6.3.51, 3.6.3.25, 3.6.3.38, 3.6.3.33, 3.6.3.43, 3.6.4.10, 3.6.4.13, 3.6.3.3, 3.6.3.10, 3.6.3.24, 3.6.3.44, 3.6.3.15, 3.6.3.5, 3.6.1.3, 3.6.1.15, 3.6.4.2, 3.6.4.3, 3.6.3.42, 3.6.3.11, 3.6.3.28, 3.6.3.30, 3.6.4.1, 3.6.4.11, 3.6.3.47, 3.6.4.6, 3.6.3.36, 3.6.3.21, 3.6.3.12, 3.6.3.18, 3.6.3.26, 3.6.3.27, 3.6.3.7, 3.6.4.9, 3.6.4.7, 3.6.3.46, 3.6.3.41, 3.6.3.49
   ATP + H2O -> ADP + H+ + Phosphate  (cytosol)
   Genes: ECs0689 or ECs5140

Subsystem: Biomass and maintenance functions